CSF2RA (Homo sapiens): relations recorded in Comparative Toxicogenomics Database
Gene-to-gene relations here were derived automatically, often by joining two papers through a shared chemical. They need not mean that one gene acts on the other.

CSF2RA has its expression controlled by NOG [PMID 27188386].
CSF2RA is affected by 17beta-estradiol [PMID 17404688]; 2-methylcholine [PMID 21179406]; CGP 52608 [PMID 28238834]; Zinc deficiency [PMID 18356318]; aldehyde [PMID 25014914]; benzo[a]pyrene [PMID 22228805, 22316170]; benzo[a]pyrene diol epoxide I [PMID 19150397]; butan-1-ol [PMID 29432896]; butanal [PMID 26079696]; crocidolite asbestos [PMID 29523930]; dorsomorphin [PMID 27188386]; entinostat [PMID 27188386]; hydrogen peroxide [PMID 21179406]; lipopolysaccharide [PMID 25725100]; mercury dibromide [PMID 26272509, 27188386]; nickel atom [PMID 24768652, 25583101]; ozone [PMID 35430440]; panobinostat [PMID 27188386]; pentanal [PMID 26079696]; phenylmercury acetate [PMID 26272509, 27188386]; progesterone [PMID 17404688]; propanal [PMID 26079696]; silicon dioxide [PMID 25895662]; sunitinib [PMID 31533062]; trichostatin A [PMID 24935251].
CSF2RA is affected by valproic acid [PMID 23179753, 24383497, 26272509, 27188386].
CSF2RA is in a complex with RORA; STAT5A [PMID 12039028]; STAT5B [PMID 12039028].